vanillin biosynthesis I

Organisms with evidence: Vanilla planifolia
Source: PlantCyc 17.0

Identifier: PWY-5665
Pathway class: Vanillin Biosynthesis
Expected taxonomic range: Asparagales
References: PMID 15118832, 12423881

Summary:
Vanilla as a flavoring agent is a global favorite and its worlwide consumptiom is estimated to be over 2000 tonnes [PMID 12423881]. Natural vanilla is obtained from beans of the vanilla orchid Vanilla planifolia and the major flavor compound is vanillin (4-hydroxy-3-methoxy-benzaldehyde). The characteristic flavor develops only after 'curing' the beans, a process that lasts several months with increases in several hydrolytic enzymes [PMID 12423881]. Vanillin is shown to accumulate in special secretory tissue composed of closely packed unicellular hairs located in the three gaps between placentas along the central fruit cavity. The flavor substances including vanillin are present as glycosides in the mature green bean, the glycosylation prevents reactivity. Despite extensive literature documenting the formation of benzoic acids and aldehydes from the monolignol biosynthesis pathway, there is still considerable debate about the nature of vanilla biosynthesis [PMID 15118832]. There are two major views regarding the phenylpropanoid precursors that are converted to vanillin. The 'ferulate pathway' suggests that the aromatic ring on the C6-C3 compound undergoes hydroxylation and methylation to give ferulic acid which undergoes chain shortening to vanillin. The 'benzoate pathway' school of thought suggests that chain shortening of the phenylpropanoid is the first event, followed by hydroxylation and methylation of the aromatic ring to form vanillin. The pathway recorded here is the later one, and has been studied in green beans of vanilla. Parts of this pathway are patented.

Reaction steps:
1. 4-coumarate + H2O => 4-hydroxybenzaldehyde + acetate (EC 4.1.2.x; RXN-8871)
   enzyme: 4-hydroxybenzaldehyde synthase [Daucus carota], gene not recorded; activated by L-dithiothreitol
   enzyme: 4-hydrobenzaldehyde synthase [Vanilla planifolia], encoded by 4HBS; inhibited by L-ascorbate; evidence: PMID 12423881, 15118832. Note: The enzyme 4HBS was purified from cultured Vanilla planifolia cells. The enzyme was shown to be a chain shortening enzyme (CSE) and 4-coumarate is converted to 4-hydroxybenzaldehyde in a non-oxidative manner involving a hydrolase activity. The side chain 2,3 double bond of 4-coumarate is hydrated with subsequent cleavage of the side chain to yeild acetate and 4-hydroxybenzaldehyde. The cDNA isolated for this reaction is part of the patent for vanillin biosynthetic pathway.
2. 4-hydroxybenzaldehyde + a reduced [NADPH-hemoprotein reductase] + dioxygen => 3,4-dihydroxybenzaldehyde + an oxidized [NADPH-hemoprotein reductase] + H2O (EC 1.14.14.1; RXN-8872)
   enzyme: cyt P450 monooxygenase [Vanilla planifolia], encoded by P450 monooxygenase. Note: The cDNA clone for this protein is part of the patent for vanillin biosynthetic pathway.
3. S-adenosyl-L-methionine + 3,4-dihydroxybenzaldehyde => H+ + vanillin + S-adenosyl-L-homocysteine (EC 2.1.1; RXN-8873)
   enzyme: 3,4-dihydroxybenzaldehyde-O-methyltransferase [Vanilla planifolia], encoded by OMT; evidence: PMID 15118832. Note: A cDNA clone was isolated from cultured Vanilla planifolia cells. The cDNA was recombinantly expressed in E.coli and the molecular mass of the protein was determined at 40.6 kDa. The protein was shown to catalyze the methylation of 3,4-dihydroxybenzaldehyde to form vanillin.

Genes (3): 4HBS, P450 monooxygenase, OMT
